Staphylococcal peptidoglycan-synthetic pathway and proposed mode of action of tripropeptin C
Tripropeptin C Blocks the Lipid Cycle of Cell Wall Biosynthesis by Complex Formation with Undecaprenyl Pyrophosphate. Hideki Hashizume, et al. Antimicrob Agents Chemother. 2011 Aug;55(8):3821-3828. PMC3147643, F2

Staphylococcal peptidoglycan-synthetic pathway and proposed mode of action of tripropeptin C. We assume that tripropeptin C (TPPC) forms a tertiary complex with undecaprenyl pyrophosphate (C55-PP) and calcium ions (molar ratio, 1:1:1). Interaction between TPPC and C55-PP leads to disruption of the lipid cycle and results in inhibition of peptidoglycan synthesis.
